Equation: cholest-1,4-dien-3-one + A + H2O = 25-hydroxycholest-1,4-dien-3-one + AH2
Participants:
- cholest-1,4-dien-3-one: CHEBI:157654; formula C27H42O, charge 0; SMILES CC(C)CCC[C@@H](C)[C@H]1CC[C@H]2[C@@H]3CCC4=CC(=O)C=C[C@]4(C)[C@H]3CC[C@]12C
- A [hydrogen acceptor]: CHEBI:13193; formula R, charge 0; SMILES *
- H2O [water]: CHEBI:15377; formula H2O, charge 0; SMILES O
- 25-hydroxycholest-1,4-dien-3-one: CHEBI:157655; formula C27H42O2, charge 0; SMILES C[C@H](CCCC(C)(C)O)[C@H]1CC[C@H]2[C@@H]3CCC4=CC(=O)C=C[C@]4(C)[C@H]3CC[C@]12C
- AH2 [hydrogen donor]: CHEBI:17499; formula H2R, charge 0; SMILES [H]*[H]
Reaction SMILES (left to right): [H][C@@]12CCC3=CC(=O)C=C[C@]3(C)[C@@]1([H])CC[C@@]1(C)[C@@]2([H])CC[C@]1([H])[C@H](C)CCCC(C)C.*.[H]O[H]>>[H][C@@]12CCC3=CC(=O)C=C[C@]3(C)[C@@]1([H])CC[C@@]1(C)[C@@]2([H])CC[C@]1([H])[C@H](C)CCCC(C)(C)O.[H]*[H]
Status: approved, chemically balanced.

Literature: PMID:22942275, PMID:28482186, PMID:29921665, PMID:27726023

Enzyme classification: EC 1.17.99.10, steroid C-25 hydroxylase
Cross-references: MetaCyc RXN-21429
Rhea entry RHEA:65656.
